MNXR190846: 3-cis-2-trans-enoyl-CoA isomerase

Reaction: (2E)-hexadecenoyl-CoA = (9Z)-hexadecenoyl-CoA
Mass and charge balanced.
EC numbers: 5.3.3.8 (Delta(3)-Delta(2)-enoyl-CoA isomerase)

The same reaction in each source database:
- BiGG CTECOAI7 (3-cis-2-trans-enoyl-CoA isomerase): Trans-Hexadec-2-enoyl-CoA = Hexadecenoyl-CoA (n-C16:1CoA)
- Rhea 28771: (2E)-hexadecenoyl-CoA = (9Z)-hexadecenoyl-CoA
